Curated chemical-gene interactions, Comparative Toxicogenomics Database
Organism: Homo sapiens

The compound results in decreased activity of protein:
- CYP19A1 (PMID 17959350)

The compound results in increased expression of protein:
- SHBG (PMID 11148232)

Interactions in context:
- AKR1C1 protein results in increased reduction of the compound (PMID 25063510)
- AKR1C2 protein results in increased reduction of the compound (PMID 25063510)
- AKR1C3 protein results in increased reduction of the compound (PMID 25063510)
- AKR1C4 protein results in increased reduction of the compound (PMID 25063510)
- CBR1 protein results in increased reduction of the compound (PMID 25063510)
- CBR3 protein results in increased reduction of the compound (PMID 25063510)
- DHRS7 protein results in increased reduction of the compound (PMID 24246760)
- HLA-B gene polymorphism affects the susceptibility to the compound (PMID 20235791, 29370880)

Effects on cell and tissue processes:
- the compound results in increased negative regulation of cell population proliferation, in Placenta, Cell Line, Tumor (PMID 29223574)
- the compound affects xenobiotic metabolic process (PMID 25745819)

Compound: Oxcarbazepine (MeSH D000078330)
